SynGO synapse annotation of Snx6
GO-CAM causal activity model. Organism: Mus musculus.
Rationale: Figure 4a,b: Immunofluorescence imaging showed SNX6 co-localizes with multiple endosomal marker proteins in dendrites of cultured hippocampal neurons. Figure 4e-i: SNX6 interacts with Homer1b/c. Figure 4j-n: EEA1, SNX6 and Homer1b/c triple-stainings suggest all three co-localize in early endosomes at dendrites of cultured hippocampal neurons. Punta in panel j suggest these endosomes are occasionally localized at/near dendritic spines. Figure 8: Homer1b/c translocates from shaft to spines by protein diffusion, which does not require SNX6. There is only very sporadic imaging data that places the SNX6 containing early endosomes (marked by EEA1) directly at the postsynapse. However, in order to deliver Homer1b/c to the postsynapse (by means of protein diffusion) these have to be very close at least i.e. to postsynaptic spine base/neck, which warrants annotation against postsynaptic endosomes as defined by SynGO.. Experimental description: M&M: "SNX6 CNS-specific knockouts were generated by crossing Snx6fl/fl mice with Nestin-Cre mice" antibody: mouse anti-SNX6 (D-5) (sc-365965) goat anti-SNX6 (N-19) (sc-8679)

Annotated activities:
1. activity of Snx6 [cell-based assay, confocal microscopy, immunodetection assay: PMID 28134614]
   occurs in: postsynaptic early endosome (part of glutamatergic synapse (part of hippocampal formation)) [PMID 28134614]

Gene products: Snx6